Methylglyoxal Metabolism in Escherichia coli BL21(DE3)
Subsystem of iB21_1397, a genome-scale metabolic model of Escherichia coli BL21(DE3). It holds 9 reactions and 8 genes.

- Aminoacetone + H2O + O2 => Hydrogen peroxide + Methylglyoxal + Ammonium in the cytosol. Aminoacetone:oxygen oxidoreductase(deaminating)(flavin-containing) (EC 1.4.3.4, 1.4.3.21, 1.4.3.6), no gene assigned. Rhea 28187, 28189; KEGG R02529; MetaNetX MNXR95149.
- H+ + Methylglyoxal + NADPH => Acetol cytosol + NADP+ in the cytosol. Aldose reductase (methylglyoxal) (EC 1.1.1.-), encoded by dkgA or dkgB or yeaE or yghZ. Rhea 27986, 27988; KEGG R02528; MetaNetX MNXR95788.
- H+ + Methylglyoxal + NADH => D-Lactaldehyde + NAD+ in the cytosol. D-Lactaldehyde:NAD+ 1-oxidoreductase (EC 1.1.1.79, 1.1.1.78), encoded by gldA. Rhea 24531, 24529; KEGG R02527; MetaNetX MNXR101008.
- H+ + D-Lactaldehyde + NADH <=> (R)-Propane-1,2-diol + NAD+ in the cytosol. Lacaldehyde reductase (R-propane-1,2-diol forming) (EC 1.1.1.77), no gene assigned. Rhea 23872, 23874; KEGG R03080; MetaNetX MNXR95713.
- H+ + Methylglyoxal + NADPH => L-Lactaldehyde + NADP+ in the cytosol. L-Lactaldehyde:NADP+ 1-oxidoreductase (EC 1.1.1.283, 1.2.1.49), no gene assigned. Rhea 21750, 21749; KEGG R02260; MetaNetX MNXR101010.
- H2O + Methylglyoxal => H+ + D-Lactate in the cytosol. Glyoxalase III (EC 4.2.1.130), no gene assigned. Rhea 27757, 27755; KEGG R09796; MetaNetX MNXR100354.
- Reduced glutathione + Methylglyoxal => (R)-S-Lactoylglutathione in the cytosol. Lactoylglutathione lyase (EC 4.4.1.5), encoded by gloA. Rhea 19071, 19072; KEGG R02530; MetaNetX MNXR100355.
- H2O + (R)-S-Lactoylglutathione => Reduced glutathione + H+ + D-Lactate in the cytosol. Hydroxyacylglutathione hydrolase (EC 3.1.2.6), encoded by gloB. Rhea 25246, 25247; KEGG R01736; MetaNetX MNXR100353.
- Dihydroxyacetone phosphate => Methylglyoxal + Phosphate in the cytosol. Methylglyoxal synthase (EC 4.2.3.3), encoded by mgsA. Rhea 17939, 17938; KEGG R01016; MetaNetX MNXR101551.